Protein-(5S)-C-methyl-L-arginine
KEGG compound C22396

Properties
* Formula: C8H15N5O2R2

Reactions
* 2 S-Adenosyl-L-methionine + Protein-L-arginine + Reduced acceptor <=> S-Adenosyl-L-homocysteine + L-Methionine + 5'-Deoxyadenosine + Protein-(5S)-C-methyl-L-arginine + Acceptor (R12788, EC 2.1.1.379)

Comment
* Generic compound in reaction hierarchy
